Organism: Homo sapiens

Regulation collected from pathway and interaction resources:
- AR (Androgen receptor) regulates transcription of [this gene product] [HTRIdb; PMID 20610535]

Intercellular roles and location: cell surface, ecm, extracellular, intracellular, plasma membrane transmembrane, secreted, transmembrane, transmembrane predicted

Target: SUSD4
Identifier: Q5VX71
Protein name: Sushi domain-containing protein 4